# Aquaporin-3 (gene AQP3, UniProt Q08DE6, BMDBP02174)

Organism: Bos taurus
Type: enzyme
General function: Carbohydrate transport and metabolism
Specific function: Water channel required to promote glycerol permeability and water transport across cell membranes. Acts as a glycerol transporter in skin and plays an important role in regulating SC (stratum corneum) and epidermal glycerol content. Involved in skin hydration, wound healing, and tumorigenesis. Provides kidney medullary collecting duct with high permeability to water, thereby permitting water to move in the direction of an osmotic gradient. Slightly permeable to urea and may function as a water and urea exit mechanism in antidiuresis in collecting duct cells. It may play an important role in gastrointestinal tract water transport and in glycerol metabolism (By similarity).

## Associated metabolites
Water